EC 4.8.1.7: phenyl-N-(sulfonatooxy)methanimidothioate sulfolyase

Other names: thiocyanate-forming protein
Class: Lyases (EC 4.-.-.-) > Nitrogen-oxygen lyases (EC 4.8.-.-) > Hydro-lyases (EC 4.8.1.-)
Reaction catalysed:
- (Z)-phenyl-N-(sulfonatooxy)methanimidothioate = benzyl thiocyanate + sulfate
Rhea reactions: (Z)-phenyl-N-(sulfonatooxy)methanimidothioate = benzyl thiocyanate + sulfate (RHEA:69312)
Comments:
- The enzyme, characterized from the plant Lepidium sativum, is involved in the breakdown of the glucosinolate glucotropaeolin.
- Depending on the substrate, it can also form simple nitrile- and epithionitrile-containing products. cf. EC 4.8.1.5 and EC 4.8.1.6.
Cofactors recorded on its proteins: Fe(2+) (1)

Swiss-Prot proteins (1 in 1 organisms):
- Lepidium sativum (Garden cress): TFP (A1XLE2)
